Pathway figure: Schematic diagram representation of residual hepatocellular carcinoma anti-tumor immunity after enhancement of IRFA by STM-Mn@OMVs
Paper: Engineered bacterial extracellular vesicles mediate pyroptosis to counteract m6A methylation-based immunosuppression after insufficient radiofrequency ablation of hepatocellular carcinoma. Zeyu Xiao, et al. Acta Pharm Sin B. 2026 Jan;16(1). PMC12827888, S1
Possible Homo sapiens genes, matched automatically to the figure's text: IL1A, IL1B, GSDMD, STING1, CGAS, CD8A, CD8B, TAM, STIM1, IRF3, IFNB1

Caption: Schematic diagram representation of residual hepatocellular carcinoma anti-tumor immunity after enhancement of IRFA by STM-Mn@OMVs. (A) Aggregation of STM@OMVs to residual tumor sites after IRFA in hepatocellular carcinoma. (B) Anti-tumor immunity is activated after treatment with STM-Mn@OMVs, which convert “Cold” tumors into “Hot” tumors. (C) STM-Mn@OMVs induces tumor cellular pyroptosis, synergistically activating the cGAS–STING pathway. This figure was created in BioRender. Jiaxin, Y. (2025) https://BioRender.com/p59y584
